Relations of Homo sapiens SECISBP2 in Comparative Toxicogenomics Database, through Pathway Commons

SECISBP2 is affected by 2-methylcholine [PMID 21179406]; 5-aza-2'-deoxycytidine [PMID 23300844]; Arsenic [PMID 25304211]; atrazine [PMID 22378314]; benzo[a]pyrene [PMID 27901495]; butanal [PMID 26079696]; cisplatin [PMID 23300844]; cobalt dichloride [PMID 19376846]; copper(II) sulfate [PMID 19549813]; cyclosporin A [PMID 27989131]; diethylstilbestrol [PMID 36621641]; ethyl methanesulfonate [PMID 23649840]; hydrogen peroxide [PMID 18951874]; ketoconazole [PMID 36621641]; lead(0) [PMID 19921347]; methylarsonous acid [PMID 24625837]; methylmercury chloride [PMID 28001369]; ozone [PMID 35430440]; paracetamol [PMID 22230336]; paraquat [PMID 27111068]; pentanal [PMID 26079696]; phenobarbital [PMID 19159669, 23091169]; ribonucleotide; sodium arsenite [PMID 34032870]; sunitinib [PMID 31533062].
SECISBP2 is affected by theophylline [PMID 18951874].